# LiuR - Oceanospirillales/Alteromonadales

Organism: Oceanospirillales/Alteromonadales
Source: RegPrecise 3
Regulator type: Transcription factor
Regulation mode: repressor
Genomes: Marinobacter aqueolei (9 genes); Oceanospirillum sp. MED92 (10 genes); Marinobacter sp. ELB17 (15 genes); Reinekea sp. MED297 (7 genes); Hahella chejuensis KCTC 2396 (4 genes); Alcanivorax borkumensis SK2 (7 genes)
Most common sites: GTTAAAGTTTACGTAAAC, GTTTACGTAAACGTAAAG, CTTTACGTTTACGTAAAC, GTTTACGTAAACTTTAAC, GTTGACGTTTACGTCAAC, GTTTACGTCAACGTCACT

Regulated gene orthologs, most conserved first:
- liuR (Predicted transcriptional regulator LiuR of leucine degradation pathway, MerR family): 6 of 6 genomes (Maqu_2120, MED92_06078, MELB17_07889, MED297_07471, HCH_03942, ABO_1241)
- liuA (Isovaleryl-CoA dehydrogenase (EC 1.3.99.10); Acyl-CoA dehydrogenase, short-chain specific (EC 1.3.99.2)): 5 of 6 genomes (Maqu_2121, MED92_06073, MELB17_07884, MED297_19182, ABO_1240)
- liuB (Methylcrotonyl-CoA carboxylase carboxyl transferase subunit (EC 6.4.1.4)): 4 of 6 genomes (MED92_06068, MELB17_07879, MED297_19172, ABO_1239)
- liuC (Methylglutaconyl-CoA hydratase (EC 4.2.1.18)): 4 of 6 genomes (MED92_06063, MELB17_07874, MED297_19167, ABO_1238)
- liuD (Methylcrotonyl-CoA carboxylase biotin-containing subunit (EC 6.4.1.4)): 4 of 6 genomes (MED92_06058, MELB17_07869, MED297_19157, ABO_1237)
- bkdA1 (Branched-chain alpha-keto acid dehydrogenase, E1 component, alpha subunit (EC 1.2.4.4)): 3 of 6 genomes (Maqu_1382, MELB17_06329, HCH_03687)
- bkdA2 (Branched-chain alpha-keto acid dehydrogenase, E1 component, beta subunit (EC 1.2.4.4)): 3 of 6 genomes (Maqu_1381, MELB17_06324, HCH_03686)
- bkdB (Dihydrolipoamide acyltransferase component of branched-chain alpa-keto acid dehydrogenase complex (EC 2.3.1.168)): 3 of 6 genomes (Maqu_1380, MELB17_06319, HCH_03685)
- ivdA (3-ketoacyl-CoA thiolase [isoleucine degradation] (EC 2.3.1.16)): 3 of 6 genomes (Maqu_2117, MED92_06108, MELB17_07904)
- ivdG (3-hydroxyacyl-CoA dehydrogenase [isoleucine degradation] (EC 1.1.1.35)): 2 of 6 genomes (Maqu_2119, MELB17_07894)
- acdH (Acyl-CoA dehydrogenase, short-chain specific (EC 1.3.99.2)): 2 of 6 genomes (Maqu_2118, MELB17_07899)
- aacS (Acetoacetyl-CoA synthetase (EC 6.2.1.16)): 2 of 6 genomes (MED92_12069, ABO_1236)
- liuE (Hydroxymethylglutaryl-CoA lyase (EC 4.1.3.4)): 2 of 6 genomes (MED92_06053, MELB17_07864)
- ahpD (alkylhydroperoxidase AhpD family core domain protein): 2 of 6 genomes (MED92_06048, MELB17_07859)
- acs (acyl-CoA synthase): 2 of 6 genomes (MED92_06043, MELB17_07854)
- ldh (Leucine dehydrogenase (EC 1.4.1.9)): 1 of 6 genomes (Maqu_2878)
- paaG (Enoyl-CoA hydratase/isomerase): 1 of 6 genomes (MELB17_05192)
- mmgB (3-hydroxybutyryl-CoA dehydrogenase (EC 1.1.1.157)): 1 of 6 genomes (MED297_07476)
- mmgC (Acyl-CoA dehydrogenase, short-chain specific (EC 1.3.99.2)): 1 of 6 genomes (MED297_19177)
- fabG (3-oxoacyl-[acyl-carrier protein] reductase (EC 1.1.1.100)): 1 of 6 genomes (ABO_1713)

Biological process: Branched-chain amino acid degradation
Regulator family: MerR
